DIRAS1: innate immunity interactions
Curated in InnateDB. Organism: Homo sapiens.

APP interacts with DIRAS1 (physical association). protein array, PMID 21832049